Organism: Pseudomonas aeruginosa PAO1
Source: PAMDB

Proteins
Aminomethyltransferase (gcvT, PA5215); Aspartate ammonia-lyase (aspA, PA5429); Carbamate kinase (arcC, PA5173); Carbonic anhydrase 1 (cynT, PA2053); Carbonic anhydrase 2 (can, PA4676); Cyanate hydratase (cynS, PA2052); D-amino acid dehydrogenase small subunit (dadA, PA5304); Diheme cytochrome c napB (napB, PA1173); Glutamate synthase [NADPH] large chain (gltB, PA5036); Glutamate synthase [NADPH] small chain (gltD, PA5035); Glutaminase 2 (glsA2, PA1638); Glutamine synthetase (glnA, PA5119); L-asparaginase 1 (ansA, PA2253); L-asparaginase 2 (ansB, PA1337); NADP-specific glutamate dehydrogenase (gdhA, PA4588); NH(3)-dependent NAD(+) synthetase (nadE, PA4920); Nitrate reductase molybdenum cofactor assembly chaperone NarJ (narJ, PA3873); Nitrite extrusion protein 1 (narK, PA3876); Nitrite reductase [NAD(P)H] large subunit (nirB, PA1781); Nitrite reductase [NAD(P)H] small subunit (nirD, PA1780); Periplasmic nitrate reductase (napA, PA1174); Respiratory nitrate reductase 1 alpha chain (narG, PA3875); Respiratory nitrate reductase 1 beta chain (narH, PA3874); Respiratory nitrate reductase 1 gamma chain (narI, PA3872)

Metabolites
2-Aminoacrylic acid; 5,10-Methylene-THF; ADP; Adenosine monophosphate; Adenosine triphosphate; Ammonia; Carbamic acid; Carbamoylphosphate; Carbon dioxide; Carbonic acid; Cyanate; FAD; Ferricytochrome c; Ferrocytochrome c; Formic acid; Fumaric acid; Glycine; Hydrogen carbonate; Hydrogen ion; Indole; L-Asparagine; L-Aspartic acid; L-Cystathionine; L-Glutamate; L-Glutamine; L-Homocysteine; L-Tryptophan; NAD; NADH; NADP; NADPH; Nicotinic acid adenine dinucleotide; Nitrate; Nitric oxide; Nitrite; Oxoglutaric acid; Oxygen; Phosphate; Pyrophosphate; Pyruvic acid; Tetrahydrofolic acid; Water; alpha-Ketoglutarate

Reactions of these enzymes among the pathway's metabolites
1. Nitrite => Nitrite; enzyme: Nitrite extrusion protein 1 (narK)
2. 2 Ferricytochrome c + Nitrite + Water <=> Nitrate + 2 Ferrocytochrome c + 2 Hydrogen ion; enzyme: Nitrate reductase molybdenum cofactor assembly chaperone NarJ (narJ), Respiratory nitrate reductase 1 alpha chain (narG)
3. Nitrate => Nitrate; enzyme: Nitrite extrusion protein 1 (narK)

Pathway: Nitrogen metabolism (PW000755, pae00910)